2'-5'-oligoadenylate synthase 3 (gene OAS3, UniProt Q9Y6K5, HMDBP08494, locus 12q24.2); also called (2-5')oligo(A) synthase 3, 2-5A synthase 3, p100 OAS, p100OAS

Organism: Homo sapiens
EC: 2.7.7.84
Location: Cytoplasmic
General function: Involved in RNA binding
Specific function: May play a role in mediating resistance to virus infection, control of cell growth, differentiation, and apoptosis. OAS3 synthesizes preferentially dimeric 2',5'-oligoadenylate molecules. GTP can be an alternative substrate
Domains: NTP_transf_2 (PF01909), OAS1_C (PF10421)

Associated metabolites
Guanosine triphosphate

Gene Ontology
Function: nucleotidyltransferase activity; rna binding; nucleic acid binding; binding; catalytic activity; transferase activity; transferase activity, transferring phosphorus-containing groups; nucleoside binding; atp binding; adenyl ribonucleotide binding; adenyl nucleotide binding; purine nucleoside binding
Process: immune response; immune system process

References
PMID 16541075, PMID 11280764, PMID 9880533, PMID 11112351